1-(3-chlorophenyl)biguanide
Rattus norvegicus, Comparative Toxicogenomics Database, MeSH C065734

1-(3-chlorophenyl)biguanide results in increased expression of protein:
- Fos (PMID 12088752)

1-(3-chlorophenyl)biguanide results in decreased expression of mRNA:
- Htr3a (PMID 21735137)

Interactions in context:
- BESEB CDRI-08 inhibits the reaction [1-(3-chlorophenyl)biguanide results in decreased expression of HTR3A mRNA] (PMID 21735137)

Effects on cell and tissue processes:
- 1-(3-chlorophenyl)biguanide results in decreased associative learning (PMID 21735137)
- BESEB CDRI-08 inhibits the reaction [1-(3-chlorophenyl)biguanide results in decreased associative learning] (PMID 21735137)
- 1-(3-chlorophenyl)biguanide affects neurotransmitter biosynthetic process, in Hippocampus (PMID 21735137)
- [1-(3-chlorophenyl)biguanide affects neurotransmitter biosynthetic process] which results in decreased abundance of Acetylcholine, in Hippocampus (PMID 21735137)
- [1-(3-chlorophenyl)biguanide affects neurotransmitter biosynthetic process] which results in decreased abundance of Serotonin, in Hippocampus (PMID 21735137)
- [1-(3-chlorophenyl)biguanide affects neurotransmitter biosynthetic process] which results in increased abundance of Dopamine, in Hippocampus (PMID 21735137)
- [1-(3-chlorophenyl)biguanide affects neurotransmitter biosynthetic process] which results in increased abundance of gamma-Aminobutyric Acid, in Hippocampus (PMID 21735137)
- BESEB CDRI-08 inhibits the reaction [[1-(3-chlorophenyl)biguanide affects neurotransmitter biosynthetic process] which results in decreased abundance of Dopamine], in Hippocampus (PMID 21735137)
- BESEB CDRI-08 inhibits the reaction [[1-(3-chlorophenyl)biguanide affects neurotransmitter biosynthetic process] which results in decreased abundance of Serotonin], in Hippocampus (PMID 21735137)
